EC 1.14.12.22: carbazole 1,9a-dioxygenase (BRENDA) (part 2 of 2)

Larentis, A.; Sampaio, H.; Martins, O.; Rodrigues, M.; Alves, T. Influence of induction conditions on the expression of carbazole dioxygenase components (CarAa, CarAc, and CarAd) from Pseudomonas stutzeri in recombinant Escherichia coli using experimental design (2011), J. Ind. Microbiol. Biotechnol., 38, 1045-1054.
Organisms: Pseudomonas stutzeri
Substrates and products: carbazole + NAD(P)H + H+ + O2 -> 2'-aminobiphenyl-2,3-diol + NAD(P)+
Variants: expression of the catalytic subunit CarAa is enhanced by induction at a lower cell concentration and temperature and over a longer time, while the expression of subunits CarAc and CarAd is inverse. Best co-expression condition tested is cell concentration at induction of 0.5 (absorbance at 600 nm), 37°C amd 4 h
Cloning: expression in Escherichia coli

Matsuzawa, J.; Aikawa, H.; Umeda, T.; Ashikawa, Y.; Suzuki-Minakuchi, C.; Kawano, Y.; Fujimoto, Z.; Okada, K.; Yamane, H.; Nojiri, H. Crystallization and preliminary X-ray diffraction analyses of the redox-controlled complex of terminal oxygenase and ferredoxin components in the Rieske nonhaem iron oxygenase carbazole 1,9a-dioxygenase (2014), Acta crystallogr. Sect. F, 70, 1406-1409 .
Organisms: Janthinobacterium sp. J3
Natural substrates and products: 9H-carbazole + NADH + H+ + O2 -> 2'-aminobiphenyl-2,3-diol + NAD+; 9H-carbazole + NADPH + H+ + O2 -> 2'-aminobiphenyl-2,3-diol + NADP+
Cofactors: NADH; NADPH
Crystal structure: hanging drop vapor diffusion method, using 14% (w/v) PEG 3350, 0.1 M sodium cacodylate pH 5.7
Cloning: expressed in Escherichia coli BL21(DE3) cells
Purification: metal-chelation column chromatography and gel filtration
Names used: CARDO

Inoue, K.; Usami, Y.; Ashikawa, Y.; Noguchi, H.; Umeda, T.; Yamagami-Ashikawa, A.; Horisaki, T.; Uchimura, H.; Terada, T.; Nakamura, S.; Shimizu, K.; Habe, H.; Yamane, H.; Fujimoto, Z.; Nojiri, H. Structural basis of the divergent oxygenation reactions catalyzed by the rieske nonheme iron oxygenase carbazole 1,9a-dioxygenase (2014), Appl. Environ. Microbiol., 80, 2821-2832 .
Organisms: Janthinobacterium sp. J3
Protein: carAa (Q84II6)
Natural substrates and products: 9H-carbazole + NADH + H+ + O2 -> 2'-aminobiphenyl-2,3-diol + NAD+; 9H-carbazole + NADPH + H+ + O2 -> 2'-aminobiphenyl-2,3-diol + NADP+
Substrates and products: anthracene + NADH + H+ + O2 -> ?; biphenyl + NADH + H+ + O2 -> ?; dibenzothiophene + NADH + H+ + O2 -> ?; dibenzo[1,4]dioxin + NADH + H+ + O2 -> ?; fluorene + NADH + H+ + O2 -> ?; naphthalene + NADH + H+ + O2 -> ?
Cofactors: NADH; NADPH; [2Fe-2S]-center
KM: 0.0507 mM for 9H-carbazole (mutant enzyme I262V, at pH 7.5 and 30°C); 0.0546 mM for 9H-carbazole (mutant enzyme Q282N, at pH 7.5 and 30°C); 0.0548 mM for 9H-carbazole (mutant enzyme Q282Y, at pH 7.5 and 30°C)
kcat: 4 s-1 for 9H-carbazole (mutant enzyme Q282N, at pH 7.5 and 30°C); 4.62 s-1 for 9H-carbazole (mutant enzyme I262V, at pH 7.5 and 30°C); 5.49 s-1 for 9H-carbazole (mutant enzyme Q282Y, at pH 7.5 and 30°C)
kcat/KM: 0.000733 mM-1 s-1 for 9H-carbazole (mutant enzyme Q282N, at pH 7.5 and 30°C); 0.00091 mM-1 s-1 for 9H-carbazole (mutant enzyme I262V, at pH 7.5 and 30°C); 0.001 mM-1 s-1 for 9H-carbazole (mutant enzyme Q282Y, at pH 7.5 and 30°C)
Variants: F275W (the mutant catalyzes the lateral dioxygenation of carbazole with higher yields than the wild type enzyme); I262V (the mutant catalyzes the lateral dioxygenation of carbazole with higher yields than the wild type enzyme); Q282Y (the mutant catalyzes the lateral dioxygenation of carbazole with higher yields than the wild type enzyme)
Crystal structure: hanging drop vapor diffusion method, using 0.1M ammonium acetate, 12.5% (w/v) polyethylene glycol 3350 in 0.05 M MES at pH 5.5-5.7
Cloning: expressed in Escherichia coli BL21(DE3) cells
Purification: HiTrap chelation column chromatography and Superdex 200 gel filtration
Names used: CARDO

Khan, S.; Adhikari, D.K.; Gupta, S.; Gupta, N. High-level expression, purification and characterization of carbazole dioxygenase, a three components dioxygenase, of Pseudomonas GBS.5 (2015), Biotechnol. Lett., 37, 1945-1952 .
Organisms: Pseudomonas sp. GBS.5
Natural substrates and products: 9H-carbazole + NADH + H+ + O2 -> 2'-aminobiphenyl-2,3-diol + NAD+; 9H-carbazole + NADPH + H+ + O2 -> 2'-aminobiphenyl-2,3-diol + NADP+
Substrates and products: anthracene + NADH + H+ + O2 -> ?; dibenzothiophene + NADH + H+ + O2 -> ?; fluoranthene + NADH + H+ + O2 -> ?; the enzyme does not degrade alkanes like pentadecane, hexadecane, heptadecane, octadecane, nonadecane and docosane; phenanthrene + NADH + H+ + O2 -> ?; pyrene + NADH + H+ + O2 -> ?
Cofactors: NADH; NADPH
Activators (+): Ferredoxin (indispensable for catalytic activity)
Cloning: expressed in Escherichia coli BL21(DE3) cells
Purification: glutathione bead chromatography
Names used: CarAa; carbazole dioxygenase; CARDO

Ahmad, A.; Zulkharnain, A.; Husaini, A. Substrate specificity of angular dioxygenase from carbazole-degrading bacterium Neptuniibacter sp. strain CAR-SF (2015), J. Chem. Pharm. Sci., 8, 382-388 .
Organisms: Neptuniibacter sp. CAR-SF
Natural substrates and products: 9H-carbazole + NADH + H+ + O2 -> 2'-aminobiphenyl-2,3-diol + NAD+; 9H-carbazole + NADPH + H+ + O2 -> 2'-aminobiphenyl-2,3-diol + NADP+
Substrates and products: biphenyl + NADH + H+ + O2 -> ?; dibenzofuran + NADH + H+ + O2 -> 2,2',3-trihydroxybiphenyl + NAD+; dibenzothiophene + NADH + H+ + O2 -> dibenzothiophene 5-oxide + NAD+; fluoranthene + NADH + H+ + O2 -> ?; fluorene + NADH + H+ + O2 -> 9-fluorenone + NAD+; naphthalene + NADH + H+ + O2 -> ?
Cofactors: NADH; NADPH
Names used: CARDO